Pathway figure: Arginine biosynthesis pathway in Escherichia coli
Paper: Metabolic engineering of Escherichia coli for enhanced arginine biosynthesis. Mireille Ginesy, et al. Microb Cell Fact. 2015;14:29. PMC4358701, F1
Candidate Homo sapiens genes, from OCR of the figure and alias matching: NAGS

Caption: Arginine biosynthesis pathway in Escherichia coli . NAGS: N-acetylglutamate synthase, −: inhibition/negative regulation, [c]: cytoplasm, [p]: periplasm, [e]: extracellular. Targeted genes are indicated in bold.
